Organism: Streptococcus pneumoniae (strain 70585)

Sub-pathway: L-seryl-tRNA(Sec) from L-serine and tRNA(Sec)
Step 1 of 1: Serine--tRNA ligase, gene serS (SP70585_0482), UniProt C1C5E8, EC 6.1.1.11
  tRNA(Ser) + L-serine + ATP = L-seryl-tRNA(Ser) + AMP + diphosphate + H(+) [RHEA:12292]
  tRNA(Sec) + L-serine + ATP = L-seryl-tRNA(Sec) + AMP + diphosphate + H(+) [RHEA:42580]
  Location: Cytoplasm
  Evidence for the pathway: by sequence model

Pathway: selenocysteinyl-tRNA(Sec) biosynthesis (aminoacyl-trna biosynthesis) in Streptococcus pneumoniae (strain 70585).
